MNXR179751: BGAL2 (beta-galactosidase 2); beta-galactosidase

Reaction: D-galactose + G06780 = G13032 + H2O
Not balanced or not checked.
Compounds:
- D-galactose (MNXM1108176; chebi:4139), C6H12O6, charge 0, SMILES OC[C@H]1OC(O)[C@H](O)[C@@H](O)[C@H]1O
- G06780 (MNXM7904; keggG:G06780)
- G13032 (MNXM9338; keggG:G13032)
- H2O (WATER; mnx:WATER), H2O, charge 0, SMILES [H]O[H]
EC numbers: 3.2.1.23 (beta-galactosidase)

The same reaction in each source database:
- ModelSEED rxn31348 (BGAL2 (beta-galactosidase 2); beta-galactosidase; BGAL2 (beta-galactosidase 2); R_R07807_c; beta-galactosidase): H2O + G13032 = Galactose + G06780
